Possible Homo sapiens genes, matched automatically to the figure's text: TNF, TNFRSF1A, ITGA1, ITGA10, ITGA11, ITGA2, ITGA2B, ITGA3, ITGA4, ITGA5, ITGA6, ITGA7, ITGA8, ITGA9, ITGAD, ITGAE, ITGAL, ITGAM, ITGAV, ITGAX, ITGB1, ITGB2, ITGB3, ITGB4, ITGB5, ITGB6, ITGB7, ITGB8, ITGBL1, PDK1, PDPK1, EPHB2, MAPK1, MAPK3, NCF1, DECR1

Caption: Model of TNF-elicited O2−generation in adherent neutrophils: role of δ-PKC. In adherent neutrophils, binding of TNF and ligation of integrins lead to cooperative signaling and the activation of PI3K. Activation of the PI3K/PDK1/Akt pathway modifies the phosphorylation pattern of δ-PKC and subsequent δ-PKC activity and substrate specificity. These post-translational modifications of δ-PKC promote recruitment of δ-PKC to p47phox, activation of ERK, and phosphorylation of p47phox. Phosphorylation and activation of p47phox lead to assembly of the NADPH oxidase and generation of O2−.
Paper: Regulation of TNF-induced oxygen radical production in human neutrophils: role of δ-PKC. Laurie E. Kilpatrick, et al. J Leukoc Biol. 2010 Jan;87(1):153-164. PMC2801618, F9
Pathway figure: Model of TNF-elicited O2−generation in adherent neutrophils: role of D-PKC
